Organism: Oryctolagus cuniculus (Rabbit)

Member: Ankyrin repeat and SOCS box protein 5, gene ASB5, UniProt Q862Z2
  Function: May be a substrate-recognition component of a SCF-like ECS (Elongin-Cullin-SOCS-box protein) E3 ubiquitin-protein ligase complex which mediates the ubiquitination and subsequent proteasomal degradation of target proteins (By similarity). May play a role in the initiation of arteriogenesis.
Member: Cullin-5, gene CUL5, UniProt Q29425
  Location: Nucleus
  Function: Core component of multiple cullin-5-RING E3 ubiquitin-protein ligase complexes (ECS complexes, also named CRL5 complexes), which mediate the ubiquitination and subsequent proteasomal degradation of target proteins. Acts a scaffold protein that contributes to catalysis through positioning of the substrate and the ubiquitin-conjugating enzyme. The functional specificity of the E3 ubiquitin-protein ligase complex depends on the variable SOCS box-containing substrate recognition component (By similarity). Acts as a key regulator of neuron positioning during cortex development: component of various SOCS-containing ECS complexes, such as the ECS(SOCS7) complex, that regulate reelin signaling by mediating ubiquitination and degradation of DAB1 (By similarity). ECS(SOCS1) seems to direct ubiquitination of JAK2. The ECS(SOCS2) complex mediates the ubiquitination and subsequent proteasomal degradation of phosphorylated EPOR and GHR. The ECS(SPSB3) complex catalyzes ubiquitination of nuclear CGAS. ECS(KLHDC1) complex is part of the DesCEND (destruction via C-end degrons) pathway and mediates ubiquitination and degradation of truncated SELENOS selenoprotein produced by failed UGA/Sec decoding, which ends with a glycine. The ECS(ASB9) complex mediates ubiquitination and degradation of CKB. As part of some ECS complex, promotes 'Lys-11'-linked ubiquitination and degradation of BTRC. As part of a multisubunit ECS complex, polyubiquitinates monoubiquitinated POLR2A. As part of the ECS(RAB40C) complex, mediates ANKRD28 ubiquitination and degradation, thereby inhibiting protein phosphatase 6 (PP6) complex activity and focal adhesion assembly during cell migration. As part of the ECS(RAB40A) complex, mediates RHOU 'Lys-48'-linked ubiquitination and degradation, thus inhibiting focal adhesion disassembly during cell migration. As part of the ECS(RAB40B) complex, mediates LIMA1/EPLIN and RAP2 ubiquitination, thereby regulating actin cytoskeleton dynamics and stress fiber formation during cell migration. The ECS(ASB7) complex acts a negative regulator of H3K9me3 histone mark by mediating ubiquitination and degradation of SUV39H1. As part of the ECS(LRRC58) complex, mediates CDO1 ubiquitination and degradation, regulating cysteine catabolism. May form a cell surface vasopressin receptor (By similarity).
  Evidence for the pathway: by similarity
Member: DNA-dependent ATPase/E3 ubiquitin-protein ligase HLTF, gene HLTF, UniProt Q95216, EC 2.3.2.27, 3.6.4.-
  S-ubiquitinyl-[E2 ubiquitin-conjugating enzyme]-L-cysteine + [acceptor protein]-L-lysine = [E2 ubiquitin-conjugating enzyme]-L-cysteine + N(6)-ubiquitinyl-[acceptor protein]-L-lysine.
  ATP + H2O => ADP + phosphate + H(+) [RHEA:13065]
  Location: Cytoplasm. Nucleus, nucleoplasm
Member: E3 ubiquitin-protein ligase RNF123, gene RNF123, UniProt A0A5F9C6I2, EC 2.3.2.27
  S-ubiquitinyl-[E2 ubiquitin-conjugating enzyme]-L-cysteine + [acceptor protein]-L-lysine = [E2 ubiquitin-conjugating enzyme]-L-cysteine + N(6)-ubiquitinyl-[acceptor protein]-L-lysine.
  Location: Cytoplasm
  Evidence for the pathway: by similarity
Member: Tripartite motif-containing protein 72, gene TRIM72, UniProt Q1XH18, EC 2.3.2.27
  S-ubiquitinyl-[E2 ubiquitin-conjugating enzyme]-L-cysteine + [acceptor protein]-L-lysine = [E2 ubiquitin-conjugating enzyme]-L-cysteine + N(6)-ubiquitinyl-[acceptor protein]-L-lysine.
  Regulation: Specifically binds phosphatidylserine (By similarity). The binding to phospholipids enhances ubiquitination activity (By similarity).
  Location: Cell membrane, sarcolemma. Cytoplasmic vesicle membrane
  Function: Muscle-specific E3 ubiquitin-protein ligase that plays a central role in cell membrane repair by nucleating the assembly of the repair machinery at injury sites (By similarity). Its ubiquitination activity is mediated by E2 ubiquitin-conjugating enzymes UBE2D1, UBE2D2 and UBE2D3 (By similarity). Acts as a sensor of oxidation: upon membrane damage, entry of extracellular oxidative environment results in disulfide bond formation and homooligomerization at the injury site (By similarity). This oligomerization acts as a nucleation site for recruitment of TRIM72-containing vesicles to the injury site, leading to membrane patch formation (By similarity). Probably acts upstream of the Ca(2+)-dependent membrane resealing process (By similarity). Required for transport of DYSF to sites of cell injury during repair patch formation (By similarity). Regulates membrane budding and exocytosis (By similarity). May be involved in the regulation of the mobility of KCNB1-containing endocytic vesicles (By similarity).
  Evidence for the pathway: by similarity
Member: Ubiquitin-like modifier-activating enzyme 1, gene UBA1, UniProt Q29504, EC 6.2.1.45
  ATP + ubiquitin + [E1 ubiquitin-activating enzyme]-L-cysteine = AMP + diphosphate + S-ubiquitinyl-[E1 ubiquitin-activating enzyme]-L-cysteine. PMID:9322736
  Location: Cytoplasm. Mitochondrion. Nucleus
  Evidence for the pathway: experimental (PMID:9322736)
Member: Ubiquitin-conjugating enzyme E2 B, gene UBE2B, UniProt P63148, EC 2.3.2.23
  S-ubiquitinyl-[E1 ubiquitin-activating enzyme]-L-cysteine + [E2 ubiquitin-conjugating enzyme]-L-cysteine = [E1 ubiquitin-activating enzyme]-L-cysteine + S-ubiquitinyl-[E2 ubiquitin-conjugating enzyme]-L-cysteine.
  Location: Cell membrane. Nucleus
  Evidence for the pathway: by similarity
Member: Ubiquitin-conjugating enzyme E2 Q2, gene UBE2Q2, UniProt Q7YQJ9, EC 2.3.2.23
  S-ubiquitinyl-[E1 ubiquitin-activating enzyme]-L-cysteine + [E2 ubiquitin-conjugating enzyme]-L-cysteine = [E1 ubiquitin-activating enzyme]-L-cysteine + S-ubiquitinyl-[E2 ubiquitin-conjugating enzyme]-L-cysteine.
  Location: Cytoplasm
  Evidence for the pathway: by sequence model
Member: Ubiquitin-conjugating enzyme E2 R2, gene UBE2R2, UniProt Q29503, EC 2.3.2.23
  S-ubiquitinyl-[E1 ubiquitin-activating enzyme]-L-cysteine + [E2 ubiquitin-conjugating enzyme]-L-cysteine = [E1 ubiquitin-activating enzyme]-L-cysteine + S-ubiquitinyl-[E2 ubiquitin-conjugating enzyme]-L-cysteine.
  Regulation: Neddylation of CUL2 in the CRL2(FEM1C) E3 ligase complex increases substrate affinity of UBE2R2 and the ubiquitin-transfer rate in the E2-E3 complex.
  Evidence for the pathway: by similarity

Pathway: protein ubiquitination (protein modification) in Oryctolagus cuniculus (Rabbit).
